Organism: Homo sapiens

Regulation collected from pathway and interaction resources:
1. MYC (Myc proto-oncogene protein) activates [this gene product] [SPIKE; PMID 17093053]
2. Binding partners, no direction known: NPM1 [HINT, IntAct; PMID 35271311, 38029384]

Intercellular roles and location: intracellular

Target: CCDC124
Identifier: Q96CT7
Protein name: Coiled-coil domain-containing protein 124